ECHDC1, enoyl CoA hydratase domain containing 1 (Macaca mulatta)

Lipid-related gene in the LIPID MAPS Proteome Database (LMP014038). Gene ID 712072. UniProt F7GU93.

Alternate names: enoyl CoA hydratase domain containing 1; enoyl-CoA hydratase domain-containing protein 1;
Map Location: chromosome:4
Similarity: Belongs to the enoyl-CoA hydratase/isomerase family.
KEGG pathways: Propanoate metabolism
GO function: carboxy-lyase activity (IEA)
GO component: cytosol (IEA); extracellular vesicular exosome (IEA)
Domains: ClpP/crotonase-like domain; Crotonase_core_superfam; Enoyl-CoA hydratase/isomerase, conserved site